Type: synthetic organic

Targets:
EP4 receptor [PTGER4] (antagonist, selective; pKi 7.0-7.1; human; PMID 16604093, 15655509)
TP receptor (antagonist; pKi 6.9; pig; PMID 15655509)

Ligand: GW 627368